# Pelargonidin 3-O-(6-caffeoyl-beta-D-glucoside)
KEGG compound C16297

## Properties
  Formula: C30H27O13
  Exact mass: 595.1452
  Mol weight: 595.53

## Reactions
  Pelargonidin 3-O-glucoside + Caffeoyl-CoA <=> Pelargonidin 3-O-(6-caffeoyl-beta-D-glucoside) + CoA (R07873, EC 2.3.1.215)
  Pelargonidin 3-O-(6-caffeoyl-beta-D-glucoside) + UDP-glucose <=> Pelargonidin 3-O-(6-caffeoyl-beta-D-glucoside) 5-O-beta-D-glucoside + UDP (R07875, EC 2.4.1.-)

## Pathways
  Anthocyanin biosynthesis (map00942)
  Biosynthesis of secondary metabolites (map01110)

## Classification
  Lipids > PK  Polyketides > PK12 Flavonoids > PK1201 Anthocyanidins
  Phytochemical compounds > Flavonoids > Flavonoids > Anthocyanidins and anthocyanins
  Glycosides > O-glycosides > Anthocyanin glycosides > Glycosylated pelargonidin

## Cross-references
  PubChem: 47205605
  ChEBI: 80433
  LIPIDMAPS: LMPK12010032
  KNApSAcK: C00006757
  NIKKAJI: J2.799.436I
